Relations of Homo sapiens AP1B1P1 in Comparative Toxicogenomics Database, through Pathway Commons

AP1B1P1 is affected by methylisothiazolinone [PMID 31629900].